GMP biosynthesis in Clostridium botulinum (strain Kyoto / Type A2)

Class: Purine metabolism

Sub-pathway: GMP from XMP (L-Gln route)
Step 1 of 1: GMP synthase [glutamine-hydrolyzing], gene guaA (CLM_3728), UniProt C1FLV2, EC 6.3.5.2
  XMP + L-glutamine + ATP + H2O = GMP + L-glutamate + AMP + diphosphate + 2 H(+) [RHEA:11680]
  Function: Catalyzes the synthesis of GMP from XMP.
  Evidence for the pathway: by sequence model
